a trans-delta2-cis-delta21-C40:2-[acp] (cpd28613) in ModelSEED biochemistry

formula C54H100N3O9PR2S, charge 0; SMILES *[NH2+][C@@H](COP(=O)([O-])OCC(C)(C)[C@@H](O)C(=O)NCCC(=O)NCCSC(=O)/C=C/CCCCCCCCCCCCCCCCCCC/C=C\CCCCCCCCCCCCCCCC)C(*)=O

Synonyms: trans-D2-cis-D21-C40-ACPs

MetaCyc trans-D2-cis-D21-C40-ACPs

Formed in:
- a cis-delta21-3-hydroxyC40:1-[acp] <=> H2O + a trans-delta2-cis-delta21-C40:2-[acp] (rxn26631)
Consumed in:
- a trans-delta2-cis-delta21-C40:2-[acp] <=> a cis,cis-delta3,21-C40:2-[acp] (rxn26675)